# PRKAR2B
Organism: Homo sapiens

Complexes listed under this subunit:
GSKIP-PRKAR2B complex: PRKAR2B, GSKIP [CORUM; PMID 20007971]
AMY-1-S-AKAP84-RII-beta complex: PRKAR2B, AKAP1, MYCBP [CORUM, Compleat; PMID 11483602]